Organism: Rhodopseudomonas palustris (strain BisB5)

Sub-pathway: 3-deoxy-D-manno-octulosonate from D-ribulose 5-phosphate
Step 2 of 3: 2-dehydro-3-deoxyphosphooctonate aldolase, gene kdsA (RPD_2820), UniProt Q136E1, EC 2.5.1.55
  D-arabinose 5-phosphate + phosphoenolpyruvate + H2O = 3-deoxy-alpha-D-manno-2-octulosonate-8-phosphate + phosphate [RHEA:14053]
  Location: Cytoplasm
  Evidence for the pathway: by sequence model

Pathway: 3-deoxy-D-manno-octulosonate biosynthesis (carbohydrate biosynthesis) in Rhodopseudomonas palustris (strain BisB5).
